MNXR144779: generic phospholipid assembly

Reaction: 735 phosphatidylethanolamine + 116 Phosphatidylglycerol + 149 Cardiolipin = 835.9 generic phospholipid (mass)
Not balanced or not checked.
Compounds:
- phosphatidylethanolamine (MNXM115; chebi:16038), C7H12NO8P*2, charge 0, SMILES [*]C(=O)OCC(COP(=O)(O)OCCN)OC([*])=O
- Phosphatidylglycerol (MNXM725992; seedM:cpd11652), C8H12O10P*2, charge -1, SMILES [*]C(=O)OC[C@H](COP(=O)([O-])OC[C@@H](O)CO)OC([*])=O
- Cardiolipin (MNXM731150; seedM:cpd12801), C13H16O17P2*4, charge -2, SMILES [*]C(=O)OC[C@H](COP(=O)([O-])OCC(O)COP(=O)([O-])OC[C@@H](COC([*])=O)OC([*])=O)OC([*])=O
- generic phospholipid (mass) (MNXM8646; seedM:cpd16662)

The same reaction in each source database:
- ModelSEED rxn12307 (generic phospholipid assembly; PLSYN-RXN): 0.735 Phosphatidylethanolamine + 0.116 Phosphatidylglycerol + 0.149 Cardiolipin = 0.8359 generic phospholipid (mass)
